# Hyperkalemic periodic paralysis
KEGG disease H00745
Category: Nervous system disease; Musculoskeletal disease

The periodic paralyses are a group of autosomal-dominant disorders of skeletal muscle sodium, potassium, and calcium channel genes. They are characterized by episodes of muscle weakness associated with variations in serum potassium concentration. Hyperkalemic periodic paralysis (HYPP) is caused by gain-of-function mutations in the alpha-subunit of the skeletal muscle voltage-gated sodium channel, Nav1.4. However, 20% of cases remain genetically undefined, suggesting genetic heterogeneity. HYPP is characterized by attacks of flaccid limb paralysis or, rarely, weakness of the eye and throat muscles. Triggers for these attacks include ingestion of potassium-rich food, rest after strenuous exercise, and cold exposure.

Genes
  (HYPP) SCN4A (sodium voltage-gated channel alpha subunit 4)

Drugs
  Dichlorphenamide

Parent group
  Periodic paralysis

Classification
  Human diseases in ICD-11 classification > 08 Diseases of the nervous system > Diseases of neuromuscular junction or muscle > Primary disorders of muscles > 8C74  Periodic paralyses or disorders of muscle membrane excitability

Comment
  The T704M and M1592V mutations in the SCN4A gene account for the majority of cases.

Cross-references
  ICD-11: 8C74.11
  MeSH: D020513
  OMIM: 170500

References
  Raja Rayan DL and Hanna MG. Skeletal muscle channelopathies: nondystrophic myotonias and periodic paralysis. Curr Opin Neurol 23:466-76 (2010) doi:10.1097/WCO.0b013e32833cc97e
  Platt D and Griggs R. Skeletal muscle channelopathies: new insights into the periodic paralyses and nondystrophic myotonias. Curr Opin Neurol 22:524-31 (2009) doi:10.1097/WCO.0b013e32832efa8f
  Heatwole CR and Moxley RT 3rd. The nondystrophic myotonias. Neurotherapeutics 4:238-51 (2007) doi:10.1016/j.nurt.2007.01.012
  Ptacek LJ et al. Identification of a mutation in the gene causing hyperkalemic periodic paralysis. Cell 67:1021-7 (1991) PMID:1659948 [HYPP]
